Complex: RAN-RCC1 complex
Species: Homo sapiens
Database: CORUM
Functions: mitotic cell cycle
Cell line: HeLa cells
Purification: affinity chromatography technology; molecular sieving
Reference: PMID 2236072

Subunits (2):
- RAN (RAN, member RAS oncogene family): GTP-binding nuclear protein Ran
- RCC1 (regulator of chromosome condensation 1): Regulator of chromosome condensation
